Relations of Homo sapiens CEP250-AS1 in Comparative Toxicogenomics Database, through Pathway Commons

CEP250-AS1 is affected by sodium arsenite [PMID 34032870].